# spindle assembly checkpoint component MAD3
KEGG ortholog K06680
Symbol: MAD3

Pathways:
- Cell cycle - yeast (map04111)

Genes in model organisms:
- Saccharomyces cerevisiae (budding yeast): MAD3
- Schizosaccharomyces pombe (fission yeast): mad3

References:
- Hardwick KG et al. MAD3 encodes a novel component of the spindle checkpoint which interacts with Bub3p, Cdc20p, and Mad2p. J Cell Biol 148:871-82 (2000) doi:10.1083/jcb.148.5.871
